Ortholog: retinol-binding protein 3
KEGG ortholog K23911
Symbol: RBP3

Diseases
  Retinitis pigmentosa (H00527)

Functional classification
  KEGG Orthology (KO) > Brite Hierarchies > Protein families: metabolism > Peptidases and inhibitors
  Peptidases and inhibitors > Serine peptidases > Family S41: C-terminal processing peptidase family

Genes in model organisms
  Homo sapiens (human): RBP3
  Mus musculus (house mouse): Rbp3
  Rattus norvegicus (rat): Rbp3
  Danio rerio (zebrafish): rbp3, irbpl

Cross-references
  GO: 0016918 0019841

References
  Liou GI et al. Human interstitial retinoid-binding protein. Gene structure and primary structure. J Biol Chem 264:8200-6 (1989) PMID:2542268
